Regulon: PdxW regulon
Species: Klebsiella pneumoniae subsp. pneumoniae MGH 78578
Database: RegPrecise 3
Biological process: Pyridoxine/pyridoxal homeostasis
Effector: Pyridoxal-5-phosphate
Regulator family: GntR/MocR
Regulator locus tag: KPN_00438
Regulog: PdxW - Enterobacteriales
Regulator type: Transcription factor
Size: 1 genes in 1 operons
Method: comparative genomics reconstruction; positions are relative to the first gene's start codon

Regulated operons:
Operon PF00583
  Site: CGTGGCCCCAT-(13)-AATGGCACTTT-(2)-ATGGAACCAGC at -90 (score 13)
  PF00583 (KPN_00437): GCN5-related N-acetyltransferase (GNAT) domain
